Ligand: compound 7f [PMID: 29283260]
Type: synthetic organic

Targets:
chitinase acidic [Chia1] (inhibitor, inhibition; pIC50 7.7; mouse; PMID 29283260)
chitinase acidic [CHIA] (inhibitor, inhibition; pIC50 7.8; human; PMID 29283260)